N-terminal N-methyl-L-seryl-L-prolyl-L-lysyl-[protein] + S-adenosyl-L-methionine = N-terminal N,N-dimethyl-L-seryl-L-prolyl-L-lysyl-[protein] + S-adenosyl-L-homocysteine + H(+)
Rhea reaction RHEA:54716

Left side:
- N-terminal N-methyl-L-seryl-L-prolyl-L-lysyl-[protein]: GENERIC:13790; reactive part N-terminal N-methyl-L-seryl-L-prolyl-L-lysine residue (CHEBI:138062)
- S-adenosyl-L-methionine [S-adenosyl-L-methionine zwitterion]: CHEBI:59789; formula C15H23N6O5S, charge 1; SMILES C[S+](CC[C@H]([NH3+])C(=O)[O-])C[C@H]1O[C@@H](n2cnc3c(N)ncnc32)[C@H](O)[C@@H]1O
Right side:
- N-terminal N,N-dimethyl-L-seryl-L-prolyl-L-lysyl-[protein]: GENERIC:13972; reactive part N-terminal N,N-dimethyl-L-seryl-L-prolyl-L-lysyl residue (CHEBI:138316)
- S-adenosyl-L-homocysteine [S-adenosyl-L-homocysteine zwitterion]: CHEBI:57856; formula C14H20N6O5S, charge 0; SMILES Nc1ncnc2c1ncn2[C@@H]1O[C@H](CSCC[C@H]([NH3+])C(=O)[O-])[C@@H](O)[C@H]1O
- H(+) [hydron]: CHEBI:15378; formula H, charge 1; SMILES [H+]
Reaction SMILES (left to right): *C(=O)[C@H](CCCC[NH3+])NC(=O)[C@@H]1CCCN1C(=O)[C@H](CO)[NH2+]C.C[S+](CC[C@H]([NH3+])C(=O)[O-])C[C@H]1O[C@@H](N2C=NC3=C2N=CN=C3N)[C@H](O)[C@@H]1O>>*C(=O)[C@H](CCCC[NH3+])NC(=O)[C@@H]1CCCN1C(=O)[C@H](CO)[NH+](C)C.NC1=NC=NC2=C1N=CN2[C@@H]1O[C@H](CSCC[C@H]([NH3+])C(=O)[O-])[C@@H](O)[C@H]1O.[H+]
Status: approved, chemically balanced.
Cross-references: MetaCyc RXN-12890
Comment: RHEA:54716 part of RHEA:54724

Literature: PMID:20668449, PMID:26543159
